N-Acetyl-D-fucosamine
KEGG compound C15480
Also called: 2-Acetamido-2,6-dideoxy-D-galactose

[Properties]
* Formula: C8H15NO5
* Exact mass: 205.0950
* Mol weight: 205.21

[Classification]
* Compounds with biological roles > Carbohydrates > Monosaccharides > Amino sugars
* Nucleotide sugars [br08020.html] > Monosaccharides vs nucleotides

[Cross-references]
* PubChem: 17396474
* ChEBI: 79971
* PDB-CCD: 49T[PDBj]
* NIKKAJI: J2.794.680A
